atrochrysone synthase
Rhea reaction RHEA:64264

Enzyme classification: EC 4.1.1.131, atrochrysone synthase
Equation: (3R)-atrochrysone 2-carboxylate + H(+) = (3R)-atrochrysone + CO2
Participants:
- (3R)-atrochrysone 2-carboxylate [(3R)-atrochrysone carboxylate]: CHEBI:234107; formula C16H13O7, charge -1; SMILES C[C@@]1(O)Cc2cc3cc(O)cc(O)c3c(O)c2C(=O)C1C(=O)[O-]
- H(+) [hydron]: CHEBI:15378; formula H, charge 1; SMILES [H+]
- (3R)-atrochrysone: CHEBI:234106; formula C15H14O5, charge 0; SMILES C[C@]1(O)CC(=O)c2c(cc3cc(O)cc(O)c3c2O)C1
- CO2 [carbon dioxide]: CHEBI:16526; formula CO2, charge 0; SMILES O=C=O
Reaction SMILES (left to right): C[C@@]1(O)CC2=C(C(=O)C1C(=O)[O-])C(O)=C1C(O)=CC(O)=CC1=C2.[H+]>>C[C@]1(O)CC(=O)C2=C(C=C3C=C(O)C=C(O)C3=C2O)C1.O=C=O
Status: approved, chemically balanced.
Cross-references: MetaCyc RXN-21591

Enzymes curated in Swiss-Prot (17 proteins, 17 organisms):
- Aspergillus fischeri (strain ATCC 1020 / DSM 3700 / CBS 544.65 / FGSC A1164 / JCM 1740 / NRRL 181 / WB 181) (Neosartorya fischeri): NFIA_101890, Atrochrysone carboxylic acid decarboxylase (A1CVQ3; physiological direction left-to-right; experimental; PMID:31028901)
- Aspergillus fumigatus (strain ATCC MYA-4609 / CBS 101355 / FGSC A1100 / Af293) (Neosartorya fumigata): tpcK, Atrochrysone carboxylic acid decarboxylase tpcK (Q4WQY7; physiological direction left-to-right; experimental; PMID:31028901)
- Aspergillus novofumigatus (strain IBT 16806): nsrE, Decarboxylase nsrE (A0A2I1C3W7; physiological direction left-to-right; experimental; PMID:32105084)
- Fulvia fulva (Tomato leaf mold) (Passalora fulva): claH, Decarboxylase claH (P0CU76; physiological direction left-to-right; experimental; PMID:27274078)
- Hypoxylon sp. (strain EC38): K449DRAFT_399765, Atrochrysone carboxylic acid decarboxylase (P0DY54; physiological direction left-to-right; experimental; PMID:31028901)
- Penicillium arizonense: PENARI_c029G11359, Atrochrysone carboxylic acid decarboxylase (A0A1F5L592; physiological direction left-to-right; experimental; PMID:31028901)
- Pseudogymnoascus sp. (strain VKM F-3775): V491_00706, Atrochrysone carboxylic acid decarboxylase (P0DY62; physiological direction left-to-right; experimental; PMID:31028901)
- Talaromyces atroroseus: UA08_09359, Atrochrysone carboxylic acid decarboxylase (A0A1Q5Q699; physiological direction left-to-right; experimental; PMID:31028901)
- Trichoderma harzianum (Hypocrea lixii): THAR02_07933, Atrochrysone carboxylic acid decarboxylase (A0A0F9X418; physiological direction left-to-right; experimental; PMID:31028901)
- Aspergillus aculeatus (strain ATCC 16872 / CBS 172.66 / WB 5094): AacuI, Decarboxylase AacuI (P0DUR5; physiological direction left-to-right; by similarity)
- Aspergillus nidulans (strain FGSC A4 / ATCC 38163 / CBS 112.46 / NRRL 194 / M139) (Emericella nidulans): mdpH-1, Decarboxylase (P9WEV8; physiological direction left-to-right; curator inference; PMID:20139316)
- Aspergillus terreus (strain NIH 2624 / FGSC A1156): gedI, Decarboxylase gedI (P0DOB3; physiological direction left-to-right; by similarity)
- Claviceps purpurea (strain 20.1) (Ergot fungus) (Sphacelia segetum): CPUR_05434, Decarboxylase CPUR_05434 (M1W271; physiological direction left-to-right; curator inference; PMID:28955461)
- Cryptosporiopsis sp. (strain 8999): dmxR15, Decarboxylase dmxR15 (A0A4P8DJD9; physiological direction left-to-right; by similarity)
- Escovopsis weberi: emoH, Decarboxylase emoH (A0A0M8N4S6; physiological direction left-to-right; by similarity)
- Paecilomyces divaricatus (Penicillium divaricatum): AgnL1, Decarboxylase AgnL1 (A0A411PQP6; physiological direction left-to-right; curator inference; PMID:30746079)
- Pseudocercospora fijiensis (strain CIRAD86) (Black leaf streak disease fungus) (Mycosphaerella fijiensis): MYCFIDRAFT_34057, Decarboxylase MYCFIDRAFT_34057 (M2ZIX2; physiological direction left-to-right; curator inference; PMID:30735556)

Literature: PMID:20139316, PMID:27274078, PMID:36507600
